MNXR112663: R09226

Reaction: 4-Methyl-3-oxoadipate-enol-lactone + H2O = 4-Methyl-3-oxoadipate
Mass and charge balanced.
Compounds:
- 4-Methyl-3-oxoadipate-enol-lactone (MNXM6896; chebi:81662), C7H8O4, charge 0, SMILES CC1=C(CC(=O)O)OC(=O)C1
- H2O (WATER; mnx:WATER), H2O, charge 0, SMILES [H]O[H]
- 4-Methyl-3-oxoadipate (MNXM8145; chebi:81663), C7H10O5, charge 0, SMILES CC(CC(=O)O)C(=O)CC(=O)O
EC numbers: 3.1.1.-; 3.1.1.24 (3-oxoadipate enol-lactonase)

The same reaction in each source database:
- KEGG R09226: 4-Methyl-3-oxoadipate-enol-lactone + H2O <=> 4-Methyl-3-oxoadipate
- MetaCyc RXN-10083: 4-methyl-3-oxoadipate-enol-lactone + H2O => 4-methyl-3-oxoadipate + H+
- ModelSEED rxn16088 (R09226): H2O + 4-Methyl-3-oxoadipate-enol-lactone = H+ + 4-Methyl-3-oxoadipate
